Reaction: NAD+ + H2O + alpha-Amino acid <-> NADH + H+ + NH3 + 2-Oxo acid (SABIO-RK)
Pathways: Nitrogen metabolism
KEGG Reaction: R00145